A drug group

Class
- Antineoplastic
- DG03134  Proteasome inhibitor

The drug group described above: Ixazomib
KEGG drug group DG01269

Members
- D10130  Ixazomib (USAN)
- D10131  Ixazomib citrate (JAN/USAN)  <JP/US>

Comment
- ATC code: L01XG03
